Equation: (+)-thujan-3-ol + NAD(+) = (+)-thujan-3-one + NADH + H(+)
Participants:
- (+)-thujan-3-ol: CHEBI:63902; formula C10H18O, charge 0; SMILES CC(C)[C@@]12C[C@@H](O)[C@@H](C)[C@@H]1C2
- NAD(+) [NAD(1−)]: CHEBI:57540; formula C21H26N7O14P2, charge -1; SMILES NC(=O)c1ccc[n+]([C@@H]2O[C@H](COP(=O)([O-])OP(=O)([O-])OC[C@H]3O[C@@H](n4cnc5c(N)ncnc54)[C@H](O)[C@@H]3O)[C@@H](O)[C@H]2O)c1
- (+)-thujan-3-one [(+)-α-thujone]: CHEBI:50043; formula C10H16O, charge 0; SMILES CC(C)[C@@]12CC(=O)[C@@H](C)[C@@H]1C2
- NADH [NADH(2−)]: CHEBI:57945; formula C21H27N7O14P2, charge -2; SMILES NC(=O)C1=CN([C@@H]2O[C@H](COP(=O)([O-])OP(=O)([O-])OC[C@H]3O[C@@H](n4cnc5c(N)ncnc54)[C@H](O)[C@@H]3O)[C@@H](O)[C@H]2O)C=CC1
- H(+) [hydron]: CHEBI:15378; formula H, charge 1; SMILES [H+]
Reaction SMILES (left to right): [H][C@@]12C[C@]1(C(C)C)C[C@@H](O)[C@H]2C.NC(=O)C1=CC=C[N+]([C@@H]2O[C@H](COP(=O)([O-])OP(=O)([O-])OC[C@H]3O[C@@H](N4C=NC5=C4N=CN=C5N)[C@H](O)[C@@H]3O)[C@@H](O)[C@H]2O)=C1>>[H][C@@]12C[C@]1(C(C)C)CC(=O)[C@H]2C.NC(=O)C1=CN([C@@H]2O[C@H](COP(=O)([O-])OP(=O)([O-])OC[C@H]3O[C@@H](N4C=NC5=C4N=CN=C5N)[C@H](O)[C@@H]3O)[C@@H](O)[C@H]2O)C=CC1.[H+]
Status: approved, chemically balanced.
Specific form of: a secondary alcohol + NAD(+) = a ketone + NADH + H(+) (RHEA:10740)

Enzyme classification: EC 1.1.1.323, (+)-thujan-3-ol dehydrogenase
Gene Ontology function: GO:0004022 alcohol dehydrogenase (NAD+) activity
Cross-references: KEGG R09986; MetaCyc RXN-12956
Comment: Published in: "Substrate specificity of monoterpenol dehydrogenases from Foeniculum vulgare and Tanacetum vulgare." Croteau, R. and Felton, N.M. Phytochemistry 19 (1980) 1343–1347.
Rhea entry RHEA:32343.
